tcdA protein, Clostridium difficile
Mus musculus, Comparative Toxicogenomics Database, MeSH C041348

TcdA protein, Clostridium difficile results in increased expression of protein:
- Cxcl1, Gfap, Il1b, Il6, Nos1, P2rx7, S100b, Tnf (PMID 36157120)

TcdA protein, Clostridium difficile results in increased expression of mRNA:
- Ccl2, Cxcl1, Ucn2 (PMID 16920976)
- P2rx7 (PMID 36157120)

TcdA protein, Clostridium difficile results in decreased expression of protein:
- Calr, Chat (PMID 36157120)

Interactions in context:
- astressin-2B inhibits the reaction [tcdA protein, Clostridium difficile results in increased expression of CCL2 mRNA] (PMID 16920976)
- CRHR2 protein affects the reaction [tcdA protein, Clostridium difficile results in increased expression of CCL2 mRNA] (PMID 16920976)
- tcdA protein, Clostridium difficile inhibits the reaction [IFNG results in increased expression of CD40 mRNA] (PMID 17507688)
- CRHR2 protein affects the reaction [tcdA protein, Clostridium difficile results in increased expression of CXCL1 mRNA] (PMID 16920976)
- CRHR2 protein affects the susceptibility to tcdA protein, Clostridium difficile (PMID 16920976)
- 3-(5-(2,3-dichlorophenyl)-1H-tetrazol-1-yl)methylpyridine inhibits the reaction [tcdA protein, Clostridium difficile results in increased expression of CXCL1 protein] (PMID 36157120)
- astressin-2B inhibits the reaction [tcdA protein, Clostridium difficile results in increased expression of CXCL1 mRNA] (PMID 16920976)
- 3-(5-(2,3-dichlorophenyl)-1H-tetrazol-1-yl)methylpyridine inhibits the reaction [tcdA protein, Clostridium difficile results in increased expression of GFAP protein] (PMID 36157120)
- 3-(5-(2,3-dichlorophenyl)-1H-tetrazol-1-yl)methylpyridine inhibits the reaction [tcdA protein, Clostridium difficile results in increased expression of IL1B protein] (PMID 36157120)
- coomassie Brilliant Blue inhibits the reaction [tcdA protein, Clostridium difficile results in increased expression of IL1B protein] (PMID 36157120)
- 3-(5-(2,3-dichlorophenyl)-1H-tetrazol-1-yl)methylpyridine inhibits the reaction [tcdA protein, Clostridium difficile results in increased expression of IL6 protein] (PMID 36157120)
- coomassie Brilliant Blue inhibits the reaction [tcdA protein, Clostridium difficile results in increased expression of IL6 protein] (PMID 36157120)
- P2RX7 protein promotes the reaction [tcdA protein, Clostridium difficile results in increased expression of S100B protein] (PMID 36157120)
- 3-(5-(2,3-dichlorophenyl)-1H-tetrazol-1-yl)methylpyridine inhibits the reaction [tcdA protein, Clostridium difficile results in increased expression of S100B protein] (PMID 36157120)
- 3-(5-(2,3-dichlorophenyl)-1H-tetrazol-1-yl)methylpyridine inhibits the reaction [tcdA protein, Clostridium difficile results in increased expression of TNF protein] (PMID 36157120)
- coomassie Brilliant Blue inhibits the reaction [tcdA protein, Clostridium difficile results in increased expression of TNF protein] (PMID 36157120)

Effects on cell and tissue processes:
- 3-(5-(2,3-dichlorophenyl)-1H-tetrazol-1-yl)methylpyridine inhibits the reaction [tcdA protein, Clostridium difficile results in increased positive regulation of apoptotic process], in Ileum (PMID 36157120)
- P2RX7 protein promotes the reaction [tcdA protein, Clostridium difficile results in increased positive regulation of apoptotic process], in Ileum (PMID 36157120)
- tcdA protein, Clostridium difficile results in increased positive regulation of apoptotic process, in Ileum (PMID 36157120)
- 3-(5-(2,3-dichlorophenyl)-1H-tetrazol-1-yl)methylpyridine inhibits the reaction [tcdA protein, Clostridium difficile results in increased positive regulation of inflammatory response], in Ileum (PMID 36157120)
- coomassie Brilliant Blue inhibits the reaction [tcdA protein, Clostridium difficile results in increased positive regulation of inflammatory response], in Ileum (PMID 36157120)
- P2RX7 protein promotes the reaction [tcdA protein, Clostridium difficile results in increased positive regulation of inflammatory response], in Ileum (PMID 36157120)
- tcdA protein, Clostridium difficile results in increased positive regulation of inflammatory response, in Ileum (PMID 36157120)
- 3-(5-(2,3-dichlorophenyl)-1H-tetrazol-1-yl)methylpyridine inhibits the reaction [tcdA protein, Clostridium difficile results in increased positive regulation of neutrophil extravasation], in Ileum (PMID 36157120)
- coomassie Brilliant Blue inhibits the reaction [tcdA protein, Clostridium difficile results in increased positive regulation of neutrophil extravasation], in Ileum (PMID 36157120)
- tcdA protein, Clostridium difficile results in increased positive regulation of neutrophil extravasation, in Ileum (PMID 36157120)
